GalR/GalS regulon
Escherichia coli str. K-12 substr. MG1655, RegPrecise 3

Biological process: Galactose utilization
Effector: Galactose
Regulator family: LacI
Regulator locus tag: b2837, b2151
Regulog: GalR/GalS - Enterobacteriales
Regulator type: Transcription factor
Regulation mode: repressor (activator)
Size: 14 genes in 6 operons
Method: comparative genomics reconstruction; positions are relative to the first gene's start codon

Regulated operons:
- galS. Site: GGCTGTAACCGTTTCCATTG at -113 (score 5.5). Genes: galS (b2151): galactose operon repressor galS.
- galP. Sites: AACTGAAACCGATTACACCA at -282 (score 5); TAGTGTAAGCGATTACACTG at -100 (score 6.2). Genes: galP (b2943): galactose transporter.
- mglB-mglA-mglC. Site: CGATGTAACCGCTTTCAATC at -287 (score 5.3). Genes: mglB (b2150): beta-methylgalactoside ABC transporter, periplasmic binding protein; mglA (b2149): beta-methylgalactoside ABC transporter, ATP-binding protein; mglC (b2148): beta-methylgalactoside ABC transporter, inner membrane component.
- ytfQ-ytfR-ytfT-yjfF. Sites: AGATGAAAGCGATTACAAAC at -147 (score 4.6); ATGTGGAAACGCTTACTTAT at 0 (score 4.5). Genes: ytfQ (b4227): periplasmic binding protein/LacI transcriptional regulator; ytfR (b4485): putative sugar transport protein (ABC superfamily, atp_bind); ytfT (b4230): putative sugar transport protein (ABC superfamily, membrane); yjfF (b4231): inner membrane ABC transporter permease protein.
- galR. Site: GAATGTAAGCGTTTACCCAC at -32 (score 5.2). Genes: galR (b2837): galactose operon repressor galR.
- galE-galT-galK-galM. Site: TTGTGTAAACGATTCCACTA at -96 (score 6.6). Genes: galE (b0759): UDP-galactose-4-epimerase; galT (b0758): galactose-1-phosphate uridylyltransferase; galK (b0757): galactokinase; galM (b0756): galactose-1-epimerase (mutarotase).
